MNXR181934: aldehyde dehydrogenase [NAD(P)+]

Reaction: NADH + (11E,13Z)-icosa-11,14-dienoate = Palustradienal + NAD(+) + H2O
Not balanced or not checked.
Compounds:
- NADH (MNXM10; chebi:57945), C21H27N7O14P2, charge -2, SMILES NC(=O)C1=CN([C@@H]2O[C@H](COP(=O)([O-])OP(=O)([O-])OC[C@H]3O[C@@H](N4C=NC5=C4N=CN=C5N)[C@H](O)[C@@H]3O)[C@@H](O)[C@H]2O)C=CC1
- (11E,13Z)-icosa-11,14-dienoate (MNXM30419; metacycM:CPD-9844), C20H35O2, charge -1, SMILES CCCCCC/C=C\C=C\CCCCCCCCCC(=O)[O-]
- Palustradienal (MNXM7620; chebi:81595), C20H30O, charge 0, SMILES CC(C)C1=CC2=C(CC1)[C@@]1(C)CCC[C@@](C)(C=O)[C@@H]1CC2
- NAD(+) (MNXM8; chebi:57540), C21H26N7O14P2, charge -1, SMILES NC(=O)C1=CC=C[N+]([C@@H]2O[C@H](COP(=O)([O-])OP(=O)([O-])OC[C@H]3O[C@@H](N4C=NC5=C4N=CN=C5N)[C@H](O)[C@@H]3O)[C@@H](O)[C@H]2O)=C1
- H2O (WATER; mnx:WATER), H2O, charge 0, SMILES [H]O[H]
EC numbers: 1.2.1.5 (aldehyde dehydrogenase [NAD(P)(+)])

The same reaction in each source database:
- ModelSEED rxn36624 (aldehyde dehydrogenase [NAD(P)+]; ALDEHYDE-DEHYDROGENASE-NADORNOP+-RXN.c.metaexp.CPD-8716_CPD-9844_NAD_NADH; ALDH; aldehyde:NAD(P)+ oxidoreductase): H2O + NAD + 4 H+ + Palustradienal = NADH + (11E,13Z)-eicosadienoate
